Possible Homo sapiens genes, matched automatically to the figure's text: TREM2, CGAS, C9orf72, VCP, SQSTM1, SOD1, TBK1, IRF3, OPTN, HNRNPA2B1

Caption: cGAS-STING signaling pathway in amyotrophic lateral sclerosis (ALS). TDP-43 translocated into mitochondria induces the release of mitochondrial DNA, which is recognized by cGAS. The activation of cGAS enzymatic function leads to the synthesis of a potent ligand cGAMP, which further activates STING. This induces phosphorylation of STING and activation of downstream TBK1-IRF3 pathway. The cGAS-STING signaling pathway also promote NF-κB signaling, leading to hyperactive type I IFN responses. Multiple ALS-implicated genes are involved in this complex signaling network. This figure was created with Figdraw (ID: RWORS44333)
Paper: The Inflammatory Puzzle: Piecing together the Links between Neuroinflammation and Amyotrophic Lateral Sclerosis. Di He, et al. Aging Dis. 2024 Feb 1;15(1). PMC10796096, F1
Pathway figure: cGAS-STING signaling pathway in amyotrophic lateral sclerosis (ALS)
